# Capecitabine Drug Metabolism Action Pathway (PW145191)

Organism: Homo sapiens
Category: Drug Action

## Compounds and other labels in the diagram
Capecitabine